BEGAIN (Homo sapiens): relations recorded in Comparative Toxicogenomics Database
Pathway Commons computed the links between genes from records about chemicals. Many just mean that two genes share a chemical or a treatment in the cited papers.

BEGAIN has its expression controlled by NOG [PMID 27188386].
BEGAIN is affected by 17beta-estradiol [PMID 31614463]; 2-methylcholine [PMID 21179406]; Arsenic [PMID 25304211]; FR900359 [PMID 37730182]; N(alpha)-methyl-L-tryptophan [PMID 31054353]; aflatoxin B1 [PMID 30157460]; all-trans-retinoic acid [PMID 23724009, 33167477]; benzo[a]pyrene [PMID 27901495, 30157460]; benzo[e]pyrene [PMID 30157460]; cisplatin [PMID 27392435]; coumarin [PMID 35688186]; dorsomorphin [PMID 27188386]; ethylparaben [PMID 37690743]; methapyrilene [PMID 30157460]; panobinostat [PMID 26272509, 27188386]; pentanal [PMID 26079696]; phenylmercury acetate [PMID 26272509, 27188386]; thapsigargin [PMID 22378314]; tunicamycin [PMID 22378314]; valproic acid [PMID 28001369, 29154799].